Methionine metabolism: polyamine synthesis, methionine salvation pathway, and AdoMet radical reactions
S-ADENOSYLMETHIONINE IN LIVER HEALTH, INJURY, AND CANCER. Shelly C. Lu, et al. Physiol Rev. ;92(4):1515-1542. PMC3698976, F4

Methionine metabolism: polyamine synthesis, methionine salvation pathway, and AdoMet radical reactions. To synthesize polyamines, AdoMet needs first to be decarboxylated, a reaction catalyzed by the enzyme AdoMet decarboxylase (AdoMetDC), to form decarboxylated AdoMet (dcAdoMet). The predominant polyamines in mammalian cells are spermidine (SPD) and spermine (SPM). These polyamines are made by sequential addition of aminopropyl groups from dcAdoMet, yielding 5′-methylthioadenosine (MTA) as a byproduct. SPD synthase (SPDS) catalyzes the transfer of the first aminopropyl group from dcAdoMet to putrescine to form SPD and MTA, whereas SPM synthase (SPMS) catalyzes the transfer of the second aminopropyl group to SPD to form SPM and a second molecule of MTA. MTA is metabolized through the methionine salvation pathway to regenerate AdoMet. The first reaction in this pathway is the cleavage of MTA by the enzyme MTA phosphorylase (MTAP) yielding adenine and 5-methylthioribose-1-phosphate, which is further metabolized to methionine and adenine to AMP. AdoMet may be also converted to 5′-deoxyadenosyl 5′-radical by a large family of AdoMet radical enzymes (ARE) and initiate a variety of radical chemical reactions. These enzymes share a CX3CX2C motif forming a characteristic [4Fe-4S] cluster. This [4Fe-4S] cluster binds AdoMet catalyzing its reductive cleavage to generate [4Fe-4S]-methionine and a 5′-deoxyadenosyl 5′-radical. ODC, ornithine decarboxylase; MAT, methionine adenosyltransferase.
